Uric acid (UA) production and urine metabolism pathways in humans
Role of urate transporters in the kidneys and intestine in uric acid homeostasis. Su Hyun Kim, et al. Kidney Res Clin Pract. 2026 May;45(3). PMC13176910, F1

The diagram illustrates the pathways involved in UA production from purines in the human body. The continuous breakdown of RNA and DNA releases purines, which are further activated by adenosine monophosphate (ATP) depletion. The pink section depicts how fructose is metabolized to ATP in the liver, thus promoting activation of this pathway. The green section details the purine metabolic pathway, showing the conversion of adenine monophosphate (AMP) and guanine monophosphate (GMP) to adenosine and guanosine, respectively. AMP deaminase converts AMP to inosine, which is further broken down into hypoxanthine, whereas GMP deaminase converts GMP to guanine, which is subsequently converted to xanthine. Ultimately, both hypoxanthine and xanthine are oxidized to UA by xanthine oxidase. In contrast to rodents and other animals, humans lack uricase enzymes, which usually convert UA to allantoin. This results in UA accumulation in humans. IMP, inosine monophosphate

Candidate Homo sapiens genes, from OCR of the figure and alias matching: ATP8A2, APRT, MFAP1, IMPA1, BRAP, NT5C2, UOX
